Biotin biosynthesis in Nitrosococcus oceani (strain ATCC 19707 / BCRC 17464 / JCM 30415 / NCIMB 11848 / C-107)

Class: Cofactor biosynthesis

Member: 8-amino-7-oxononanoate synthase, gene bioF (Noc_2100), UniProt Q3J9D6, EC 2.3.1.47
  6-carboxyhexanoyl-[ACP] + L-alanine + H(+) = (8S)-8-amino-7-oxononanoate + holo-[ACP] + CO2 [RHEA:42288]
  Cofactors: pyridoxal 5'-phosphate
  Evidence for the pathway: by sequence model

Sub-pathway: biotin from 7,8-diaminononanoate
Step 2 of 2: Biotin synthase, gene bioB (Noc_2101), UniProt Q3J9D5, EC 2.8.1.6
  (4R,5S)-dethiobiotin + (sulfur carrier)-SH + 2 reduced [2Fe-2S]-[ferredoxin] + 2 S-adenosyl-L-methionine = (sulfur carrier)-H + biotin + 2 5'-deoxyadenosine + 2 L-methionine + 2 oxidized [2Fe-2S]-[ferredoxin] [RHEA:22060]
  Cofactors: [4Fe-4S] cluster, [2Fe-2S] cluster
  Evidence for the pathway: by sequence model
